SYVN1 (Homo sapiens): relations recorded in Comparative Toxicogenomics Database
This database curates links between chemicals and genes. Its gene-to-gene pairs are inferred by rule, often only because both genes are linked to the same chemical, so the cited papers may not show a direct effect.

SYVN1 is affected by 1-naphthyl isothiocyanate [PMID 27344345]; 17beta-hydroxy-5alpha-androstan-3-one [PMID 29581250]; 4,4'-sulfonyldiphenol [PMID 34186270]; 4-phenylbutyric acid [PMID 14583596]; Arsenic [PMID 25304211]; CGP 52608 [PMID 28238834]; FR900359 [PMID 37730182]; Gold [PMID 28433809]; aristolochic acid A [PMID 33212167]; bisphenol F [PMID 34186270]; boric acid [PMID 27587023]; butan-1-ol [PMID 29432896]; cadmium atom [PMID 35301059]; cyclosporin A [PMID 20106945, 21632981, 25270620, 25562108, 27344345, 27989131]; dicrotophos [PMID 28302478]; doxorubicin [PMID 29803840]; ivermectin [PMID 32959892]; ochratoxin A [PMID 26861962]; poly(ethylene imine) [PMID 28433809]; progesterone [PMID 18037150, 23018184]; sertraline [PMID 24865413]; sodium arsenite [PMID 34032870]; tetrahydropalmatine [PMID 20109541]; thapsigargin [PMID 22378314, 27587023]; trichostatin A [PMID 28542535].
SYVN1 is affected by tunicamycin [PMID 17127020, 22378314, 29453283]; urethane [PMID 28818685].
SYVN1 is in a complex with RORA.